fadR, fatty acid metabolism regulon transcriptional regulator (Escherichia coli K-12)

Lipid-related gene in the LIPID MAPS Proteome Database (LMP007616). Gene ID 948652. UniProt P0A8V6.

Synonyms: ECK1175; JW1176; dec; ole; oleR; thdB
Summary: The fad genes are induced and fabAB, iclR are repressed by long chain acyl-CoA thioesters binding to and releasing FadR from the DNA. [More information is available at EcoGene: EG10281]. FadR is a dual DNA-binding transcriptional regulator for fatty acid metabolism. [More information is available at EcoCyc: EG10281].
Function: Multifunctional regulator of fatty acid metabolism. Represses transcription of at least eight genes required for fatty acid transport and beta-oxidation including fadA, fadB, fadD, fadL and fadE. Activates transcription of at least three genes required for unsaturated fatty acid biosynthesis: fabA, fabB and iclR, the gene encoding the transcriptional regulator of the aceBAK operon encoding the glyoxylate shunt enzymes. Binding of FadR is specifically inhibited by long chain fatty acyl-CoA compounds.
Similarity: Contains 1 HTH gntR-type DNA-binding domain. {ECO:0000255 HAMAP-Rule:MF_00696}.
Subcellular Location: Cytoplasm {ECO:0000255 HAMAP-Rule:MF_00696}.
Subunit: Homodimer.
GO function: DNA binding (IEA); fatty-acyl-CoA binding (IEA); sequence-specific DNA binding transcription factor activity (ISS)
GO process: fatty acid oxidation (EXP); negative regulation of transcription, DNA-templated (ISS); positive regulation of fatty acid biosynthetic process (IMP); positive regulation of transcription, DNA-templated (ISS); regulation of fatty acid metabolic process (IGI); transcription, DNA-templated (IEA)
GO component: cytoplasm (IEA)
Domains: FA-response_TF_FadR; FadR_C; TF_FadR/GntR_C; Tscrpt_reg_HTH_GntR; Winged helix-turn-helix DNA-binding domain